The Channel-forming Leukocidin Cytotoxin (Ctx) Family (TC 1.C.13)
============================================================

Transporter Classification Database family. Class 1: Channels/Pores; subclass 1.C: Pore-Forming Toxins (Proteins and Peptides). Superfamily: Aerolysin Superfamily. 8 transport systems.

1.C.13.1.1  Channel-forming leucocidin cytotoxin, CTX Gram-negative bacteria
  Example: CTX of phage φCTX of Pseudomonas aeruginosa
  Substrates: ion
  Protein: ctx (P14608) - Cytotoxin - Pseudomonas aeruginosa - Secreted
  PMIDs: 2507866, 1695085, 2497292

1.C.13.1.2  Uncharacterized protein of 285 aas
  Example: UP of Pectobactyerium wasabiae [Proteobacteria]
  Protein: D0KMC0 - Putative uncharacterized protein - Pectobacterium wasabiae (strain WPP163)

1.C.13.1.3  Cytotoxic Leucocidin of 290 aas
  Example: Cytotoxic leucocidin of Fibrella aestuarina [Bacteroidetes]
  Substrates: ion
  Protein: I0KFP2 - Cytotoxin Leucocidin - Fibrella aestuarina BUZ 2

1.C.13.1.4  Uncharacterized protein with similarity to clostridial epsilon toxin ETX and Bacillus mosquitocidal toxin MTX2.
  Example: UP of Virbio caribbenthicus [Proteobacteria]
  Substrates: ion
  Protein: E3BJR0 - Uncharacterized protein - Vibrio caribbenthicus ATCC BAA-2122

1.C.13.1.5  Arthropod secreted salivary gland protein of 278 aas
  Example: Secreted protein of Ixodes scapularis [Animals]
  Substrates: ion
  Protein: B7PSG2 - Secreted salivary gland peptide, putative - Ixodes scapularis (Black-legged tick)

1.C.13.1.6  Secreted salivary gland protein of 291 aas.
  Example: Secreted protein of Oxytricha trifallax [Alveolata]
  Substrates: ion
  Protein: J9HUA3 - Uncharacterized protein - Oxytricha trifallax

1.C.13.1.7  CABIT-domain-contaiining pore-forming toxin protein of 271 aas, Lin-24.
  Example: Lin-24 of Caenorhabditis elegans
  Substrates: molecule
  Protein: lin-24 (Q17410) - CABIT domain-containing protein - Caenorhabditis elegans - 1 TMS

1.C.13.1.8  
  Substrates: molecule
  Protein: WP_493793329.1